Gnao1 (MGI:MGI:95775)
Organism: Mus musculus
Type: Gene Ontology causal activity model

Annotated activities:
- Gnao1 has GTP binding [PMID 11248120]
- Gnao1 has GTPase activity [PMID 2508088]
- Gnao1 acts causally upstream of or within regulation of heart contraction [PMID 9050846]
- Gnao1 acts causally upstream of or within G protein-coupled dopamine receptor signaling pathway [PMID 11248120]
- Gnao1 acts causally upstream of or within G protein-coupled receptor signaling pathway [PMID 9501252]
- Gnao1 acts causally upstream of or within locomotory behavior [PMID 9501252]
Other statements:
- Gnao1 (located in cell body) [PMID 11685543]
- Gnao1 (located in dendrite (part of ON-bipolar cell)) [PMID 12454992]
- Gnao1 (located in dendrite (part of cone retinal bipolar cell)) [PMID 12454992]
- Gnao1 (located in dendrite (part of rod bipolar cell)) [PMID 12454992]
- Gnao1 (located in dendrite) [PMID 11685543]
- Gnao1 (located in membrane) [PMID 8078103]
- Gnao1 (part of heterotrimeric G-protein complex) [PMID 2508088]